Pathway figure: The newly identified NT3-activated signaling pathway
Paper: A kinase-deficient TrkC receptor isoform activates Arf6–Rac1 signaling through the scaffold protein tamalin. Pedro F. Esteban, et al. J Cell Biol. 2006 Apr 24;173(2):291-299. PMC2063819, Figure 7
Automatic matches of the figure's words to Homo sapiens gene names (unchecked): ARF6, TAMALIN, COIL, RAC1

Caption: Schematic representation of the newly identified NT3-activated signaling pathway. NT3 binding to TrkCT1 causes the recruitment of tamalin to the TrkCT1 cytoplasmic domain (exon 14b). In turn, tamalin activates the guanine nucleotide exchange factors cytohesin-2–ARNO (), which causes the switch of Arf6 from its inactive to its active Arf6-GTP form. Arf6-GTP induces Rac1 activation and is translocated to the membrane, where ruffling and actin reorganization take place. Tamalin alanine/proline (A/P), PDZ, leucine rich (Leu), and PDZ-binding (SQL) domains are indicated, as well as ARNO's pleckstrin homology (PH), coiled coil, and Sec7 homology domains.
